Organism: Vibrio fischeri ES114
Source: RegPrecise 3
Regulator type: Transcription factor
Regulation mode: repressor
Size: 2 genes in 1 operons
Method: comparative genomics reconstruction; positions are relative to the first gene's start codon

Regulated operons:
Operon nhaX-malY
  Site: TTCATGTAAGCGCTTACATGAG at -116 (score 7.5)
  nhaX (VF_1254): Predicted sugar transporter, Na+/H+ antiporter family
  malY (VF_1253): beta-cystathionase; Maltose regulon modulator

Regulon: VF_1255 regulon
Biological process: Sugar utilization
Regulator family: LacI
Regulator locus tag: VF_1255
Regulog: VF_1255 - Vibrionales
